Raludotatug (USAN/INN)
KEGG drug D13068

Properties:
Formula: C6482H9966N1714O2018S46
Exact mass: 145577.7061
Mol weight: 145667.83
Type: Peptide Monoclonal antibody
Sequence: (Heavy chain) EVQLVQSGAE VKKPGASVKV SCKASGYTFT RNFMHWVRQA PGQGLEWMGW IYPGDGETEY AQKFQGRVTI TADTSTSTAY MELSSLRSED TAVYYCARGV YGGFAGGYFD FWGQGTLVTV SSASTKGPSV FPLAPSSKST SGGTAALGCL VKDYFPEPVT VSWNSGALTS GVHTFPAVLQ SSGLYSLSSV VTVPSSSLGT QTYICNVNHK PSNTKVDKRV EPKSCDKTHT CPPCPAPELL GGPSVFLFPP KPKDTLMISR TPEVTCVVVD VSHEDPEVKF NWYVDGVEVH NAKTKPREEQ YNSTYRVVSV LTVLHQDWLN GKEYKCKVSN KALPAPIEKT ISKAKGQPRE PQVYTLPPSR EEMTKNQVSL TCLVKGFYPS DIAVEWESNG QPENNYKTTP PVLDSDGSFF LYSKLTVDKS RWQQGNVFSC SVMHEALHNH YTQKSLSLSP GK (Light chain) DIQMTQSPSS LSASVGDRVT ITCKASQNIY KNLAWYQQKP GKAPKLLIYD ANTLQTGVPS RFSGSGSGSD FTLTISSLQP EDFATYFCQQ YYSGWAFGQG TKVEIKRTVA APSVFIFPPS DEQLKSGTAS VVCLLNNFYP REAKVQWKVD NALQSGNSQE SVTEQDSKDS TYSLSSTLTL SKADYEKHKV YACEVTHQGL SSPVTKSFNR GEC (Disulfide bridge: H22-H96, H149-H205, H225-L213, H231-H'231, H234-H'234, H266-H326, H373-H430, H'22-H'96, H'149-H'205, H'225-L'213, H'266-H'326, H'372-H'430, L23-L88, L133-L193, L'23-L'88, L'133-L'193)

Efficacy:
Antineoplastic

Targets:
CDH6

Classification:
Target-based classification of drugs > Cell surface molecules and ligands > Cell adhesion molecules: other families > Cadherins > CDH6

Comment:
Treatment of canine atopic dermatitis

Cross-references:
CAS: 2610074-56-9
PubChem: 505917341
